MNXR132981: branched-chain-amino-acid transaminase

Reaction: L-leucine + 3-methyl-2-oxobutanoate = L-valine + 4-methyl-2-oxopentanoate
Mass and charge balanced.
Compounds:
- L-leucine (MNXM1106761; chebi:57427), C6H13NO2, charge 0, SMILES CC(C)C[C@H]([NH3+])C(=O)[O-]
- 3-methyl-2-oxobutanoate (MNXM732866; chebi:11851), C5H7O3, charge -1, SMILES CC(C)C(=O)C(=O)[O-]
- L-valine (MNXM199; chebi:57762), C5H11NO2, charge 0, SMILES CC(C)[C@H]([NH3+])C(=O)[O-]
- 4-methyl-2-oxopentanoate (MNXM404; chebi:17865), C6H9O3, charge -1, SMILES CC(C)CC(=O)C(=O)[O-]
EC numbers: 2.6.1.42 (branched-chain-amino-acid transaminase)

The same reaction in each source database:
- SABIO-RK 6836: L-Leucine + alpha-Ketovaline = L-Valine + 4-Methyl-2-oxopentanoate
